# Angiotensin II receptor antagonist
KEGG drug group DG01495

[Class]
Cardiovascular agent
DG01925  Renin-angiotensin system inhibitor
DG03231  Antihypertensive

[Members]
Losartan
D08146  Losartan (INN)
D00357  Losartan potassium (JP19/USP)  <JP/US>
Eprosartan
D04040  Eprosartan (USAN/INN)
D02082  Eprosartan mesylate (USAN)
D00400  Valsartan (JP19/USP/INN)  <JP/US>
D00523  Irbesartan (JP19/USP/INN)  <JP/US>
D06010  Tasosartan (USAN/INN)
Candesartan
D00522  Candesartan (USAN/INN)
D00626  Candesartan cilexetil (JP19/USP)  <JP/US>
D00627  Telmisartan (JP19/USP/INN)  <JP/US>
Olmesartan
D05246  Olmesartan (USAN/INN)
D01204  Olmesartan medoxomil (JP19/USP)  <JP/US>
Azilsartan
D08864  Azilsartan (JAN/USAN/INN)  <JP>
D08067  Azilsartan medoxomil (USAN)
D08865  Azilsartan kamedoxomil (USAN)  <US>
D10556  Fimasartan (INN)
D01922  Pratosartan (JAN/INN)
D04126  Saralasin acetate (USAN)
D04243  Forasartan (USAN/INN)
D05801  Saprisartan potassium (USAN)

[Comment]
ATC code: C09CA
